Pathway figure: Summary of healing stages following a bone fracture
Paper: Innovation in Osteogenesis Activation: Role of Marine-Derived Materials in Bone Regeneration. Maria Giovanna Rizzo, et al. Curr Issues Mol Biol. 2025 Mar;47(3). PMC11941683, F1
Candidate Homo sapiens genes, from OCR of the figure and alias matching: SMAD4, SMAD1, SMAD5, SMAD6, MSC, LAP, CTNNB1, APC, RUNX2

Caption: (A) Summary of healing stages following a bone fracture. MSC: mesenchymal stem cells. (B) Overview of the bone morphogenetic proteins (BMP) signaling pathway which promotes the commitment of MSCs to osteogenic lineages. BMP binds to a pre-assembled receptor complex composed of BMPRI, BMPRII, and BMPRII phosphorylates (specified as P) BMPRI, which then induces intracellular phosphorylation of small mother against decapentaplegic (Smad) Smad1/5/8. Subsequently, the phosphorylated Smad1/5/8 forms a complex with Smad4 and enters the nucleus to regulate transcription of the target gene Runt-related transcription factor 2 (RUNX2), a key transcription factor associated with osteoblast differentiation. (C) Wnt/β-catenin pathway, which regulates osteoblast proliferation and differentiation. Activated Wnt signaling pathway: Wnt binds the receptor frizzled and the co-receptor low-density lipoprotein receptor-related protein (LRP5/6) and activates the cytoplasmic protein disheveled (DVL) that induces aggregation of the complex (AXIN: Anti-Neurexin. GSK3β: glycogen synthase kinase-3β; CK1: casein kinase 1; APC: Adenomatous polyposis coli gene) and GSK3β suppression. Stabilized β-catenin moves into the nucleus and binds to TCF/LEF transcription factors to lead to the target gene transcription. Inhibited Wnt signaling pathway: without Wnt, the β-catenin destruction complex (AXIN, CK1α, GSK3β, and APC) is activated, and phosphorylated β-catenin undergoes ubiquitin proteasomal degradation. (Partially created with BioRender: Toronto, ON, Canada, www.biorender.com, accessed on 10 January 2025.)
